A biosynthetic gene cluster
Organism: Alternaria alternata (NCBI taxon 5599)
Biosynthetic class: NRPS, Type I
Locus: JQ973666.1
Annotation: completeness unknown, quality questionable.

Genes, in cluster order
NPS6 (AFN69082.1; 1776 aa, + strand): nonribosomal peptide synthetase 6. predicted role: biosynthetic; domain order AMP-binding - PCP - Condensation_DCL - PCP - PCP - Condensation_DCL

References: PMID 23438010

This cluster makes dimethylcoprogen (MIBiG BGC0001249).

Compounds
dimethylcoprogen: C35H55FeN6O12, 807.3227 Da; SMILES C/C(=C/C(=O)N(CCCC1C(=O)NC(C(=O)N1)CCCN(C(=O)/C=C(/C)\CCOC(=O)C(CCCN(C(=O)/C=C(\C)/CCO)[O-])N(C)C)[O-])[O-])/CCO.[Fe+3]; bioactivity: siderophore; database ids pubchem:6450064